Hsps can suppress p53 and allow proliferation of cells with activated oncogenes
Molecular chaperones regulate p53 and suppress senescence programs. Michael Sherman, et al. FEBS Lett. ;581(19):3711-3715. PMC3433766, F1

Hsps can suppress p53 and allow proliferation of cells with activated oncogenes. Oncogenes of Ras pathway activate two parallel pathways, including the proliferation response and the growth inhibitory p53 pathway. Normally p53 induces p21 and causes growth arrest and senescence, thus preventing cell proliferation. However, proliferating cells acquire mutations in the p53 pathway. Alternatively, high levels of Hsps inhibit p53 and allow cells to proliferate.
